ARP2/3
Type: complex
Organism: Homo sapiens
Identifier: SIGNOR-C146
Members: ARPC2, ARPC3, ARPC5, ARPC4, ACTR3, ACTR2, ARPC1A

Targets:
- ARP2/3 (complex) up-regulates F-actin_assembly (phenotype) (indirect). PMID 12479800
- ARP2/3 (complex) up-regulates the quantity of F-actin_assembly (phenotype) by binding. PMID 27871158